Text mining of the figure suggests these Mus musculus genes: Crp, act, Mavs

Caption: The simplified link between ΔCT of each microRNA and apoptotic molecules in peripheral blood mononuclear cells (PBMCs) in our study. Bidirection (blue) arrow-head thin dash-line: positive correlation between ΔCT microRNA and serum protein; arrow-head (red) bold dash-line: negative correlation between ΔCT microRNA and intracellular protein levels. CRP, C-reactive protein; MAVS, mitochondrial antiviral signaling protein; MDA5, melanoma differentiation-associated protein 5; PBMCs, peripheral blood mononuclear cells.
Paper: Investigation of MicroRNA in Mitochondrial Apoptotic Pathway in Systemic Lupus Erythematosus. Yu-Jih Su, et al. Biomed Res Int. 2018;2018:9026357. PMC6076970, F2
Pathway figure: Simplified link between ΔCT of each microRNA and apoptotic molecules in peripheral blood mononuclear cells (PBMCs) in our study
